MNXR172340: meprin A

Reaction: Ser-Pro-Npa-Arg (MNXM1099798) + 2ABz-Arg-Pro-Gly (MNXM1099799) + L-leucine (MNXM1106761) = 2ABz-Arg-Pro-Gly-Leu-Ser-Pro-Npa-Arg (MNXM1099801) + H2O (WATER)
Not balanced or not checked.
Compounds:
- Ser-Pro-Npa-Arg (MNXM1099798; sabiorkM:30305)
- 2ABz-Arg-Pro-Gly (MNXM1099799; sabiorkM:30306)
- L-leucine (MNXM1106761; chebi:57427), C6H13NO2, charge 0, SMILES CC(C)C[C@H]([NH3+])C(=O)[O-]
- 2ABz-Arg-Pro-Gly-Leu-Ser-Pro-Npa-Arg (MNXM1099801; sabiorkM:30308)
- H2O (WATER; mnx:WATER), H2O, charge 0, SMILES [H]O[H]
EC numbers: 3.4.24.18 (meprin A)

The same reaction in each source database:
- SABIO-RK 14481: H2O + 2ABz-Arg-Pro-Gly-Leu-Ser-Pro-Npa-Arg = L-Leucine + Ser-Pro-Npa-Arg + 2ABz-Arg-Pro-Gly
